The signaling pathway that activates NCC in response to low extracellular [K+] in the distal convoluted tubule (DCT)
Physiological Processes Modulated by the Chloride-Sensitive WNK-SPAK/OSR1 Kinase Signaling Pathway and the Cation-Coupled Chloride Cotransporters. Adrián Rafael Murillo-de-Ozores, et al. Front Physiol. 2020;11:585907. PMC7606576, F5

Model of the signaling pathway that activates NCC in response to low extracellular [K+] in the distal convoluted tubule (DCT). Low K+ intake can subtly decrease plasma [K+]. This upregulates the basolateral K+ conductance mediated by Kir4.1/5.1 heterotetramers located in the basolateral membrane of DCT cells, which causes hyperpolarization of membrane potential and increases the driving force for Cl– efflux through the ClC-Kb channels, also located in the basolateral membrane by its association with its β-subunit, Barttin. This process lowers [Cl–]i, and therefore allows dissociation of a Cl– anion from the kinase domain of WNK4, leading to kinase activation and autophosphorylation. Activated WNK4 then phosphorylates the kinases SPAK and OSR1, who phosphorylate and activate NCC, increasing NaCl reabsorption by these cells.
